An enzyme

Reaction:
* L-canavanine + H2O = L-homoserine + N-hydroxyguanidine (overall reaction)
* (1a) L-canavanine = vinylglycine + N-hydroxyguanidine
* (1b) vinylglycine = (2E)-2-aminobut-2-enoate (spontaneous)
* (1c) (2E)-2-aminobut-2-enoate + H2O = L-homoserine (spontaneous)

Reactions in KEGG:
* Canavanine + H2O <=> L-Homoserine + N-Hydroxyguanidine (R13115)
* Canavanine <=> Vinylglycine + N-Hydroxyguanidine (R13112)
* Vinylglycine <=> (2E)-2-Aminobut-2-enoate (R13113)
* (2E)-2-Aminobut-2-enoate + H2O <=> L-Homoserine (R13114)

Substrates:
* L-canavanine; H2O; vinylglycine; (2E)-2-aminobut-2-enoate

Products:
* L-homoserine; N-hydroxyguanidine; vinylglycine; (2E)-2-aminobut-2-enoate

This enzyme is canavanine-gamma-lyase.
EC 4.4.1.43
Class: Lyases > Carbon-sulfur lyases > Carbon-sulfur lyases (only sub-subclass identified to date)
Systematic name: L-canavanine N-hydroxyguanidine-lyase (L-homoserine-forming)
Also called: CangL

Comment:
* A pyridoxal 5'-phosphate protein. The enzyme, characterized from the bacterium Pseudomonas canavaninivorans, cleaves a carbon-oxygen bond, releasing N-hydroxyguanidine and an unstable enamine product that tautomerizes to an imine form, which is attacked by a water molecule to form L-homoserine.

Orthologs:
* canavanine-gamma-lyase (cangL, K26365)

History:
* EC 4.4.1.43 created 2022

References:
* Hauth F et al. Canavanine utilization via homoserine and hydroxyguanidine by a PLP-dependent gamma-lyase in Pseudomonadaceae and Rhizobiales. RSC Chem Biol 3:1240-1250 (2022) PMID:36320885
